Caption: Integration of sugar and SL signaling pathways in the regulation of flowering time. Sugar promotes flowering through multiple routes, including trehalose-6-phosphate (T6P), which represses SnRK1 (Sucrose non fermenting Related Kinase1) and promotes SPL (SQUAMOSA PROMOTER BINDING PROTEIN-LIKE) gene expression; the induction of the SUGAR WILL EVENTUALLY BE EXPORTED TRANSPORTER10 (SWEET10); and ultimately the activation of the florigen gene FT (FLOWERING LOCUS T). SLs regulate flowering through the D14/MAX2 pathway by promoting SMXL7 degradation and stabilizing TARGET OF EARLY ACTIVATION TAGGED 1 (TOE1), a repressor of FT. They also inhibit SPL transcription factors (SPL3, 5, and 9), positive regulators of FT and flowering. In parallel, SLs lower GA levels via the miR319–LANCEOLATE (LA) module, leading to DELLA protein stabilization, which promotes flowering gene expression. Additionally, SLs relieve repression of melatonin-induced FLC (FLOWERING LOCUS C) upregulation, thereby indirectly enhancing FT expression. Although sugar and SL pathways have distinct upstream signals, they converge on shared molecular hubs. Notably, FT, which integrates multiple inductive cues, is positively regulated by both sugar and SL signaling. Blue arrows represent activation, red blunt-ended lines indicate repression
Paper: Decoding the sugar–strigolactone crosstalk: new frontier in plant growth and stress resilience. Yuhui Wang, et al. Hortic Res. 2026 Jan;13(1). PMC12881860, F5
Pathway figure: Integration of sugar and SL signaling pathways in the regulation of flowering time
